Relations of Homo sapiens NEDD1 in Comparative Toxicogenomics Database, through Pathway Commons

NEDD1 is affected by (-)-epigallocatechin 3-gallate [PMID 22079256]; Arsenic Trioxide [PMID 20458559]; Resveratrol [PMID 23557933]; acrolein [PMID 32699268]; aflatoxin B1 [PMID 20106945]; aflatoxin M1 [PMID 30928695]; all-trans-retinoic acid [PMID 33167477]; alpha-pinene [PMID 32699268]; aristolochic acid A [PMID 33212167]; benzo[a]pyrene [PMID 21632981, 27901495, 32234424]; bortezomib [PMID 20977926]; caffeine [PMID 35688186]; carbamazepine [PMID 25979313]; copper(II) sulfate [PMID 19549813]; cyclosporin A [PMID 20106945]; dicrotophos [PMID 28302478]; doxorubicin [PMID 29803840]; ethyl methanesulfonate [PMID 23649840]; formaldehyde [PMID 23649840]; hydralazine [PMID 17183730]; methyl methanesulfonate [PMID 23649840]; ozone [PMID 32699268]; potassium chromate [PMID 22079256]; quercetin [PMID 35688186]; valproic acid [PMID 17183730, 29154799].
NEDD1 is affected by volatile organic compound [PMID 32699268]; vorinostat [PMID 27188386].